Organism: Homo sapiens

Ligands in cell-cell communication lists:
- IL18 (Interleukin-18): listed by CellTalkDB, ConnectomeDB2025, EMBRACE (via LIANA), LRdb, OmniPath ligrecextra, Ramilowski 2015, iTALK; putative; cytokine; PMID 15760905
- CD244 (Natural killer cell receptor 2B4): listed by Baccin 2019 (via LIANA), Cellinker (via LIANA), ConnectomeDB2025, connectomeDB2020; most lists have ligand and receptor the other way round; plasma membrane ligand; PMID 26697006, 9841922
- CD2 (T-cell surface antigen CD2): listed by Baccin 2019 (via LIANA), ConnectomeDB2025, connectomeDB2020; most lists have ligand and receptor the other way round; plasma membrane ligand; inferred from the human pair; PMID 26794910, 12356317

Receptor: CD48
Protein name: CD48 antigen